ARRB2 (arrestin, beta 2)
Signalling relations curated in SPIKE. Organism: Homo sapiens.

Upstream: DVL2 activates (+) ARRB2 by physical interaction [Chen 2003, PMID 12958364]
Interacts with: NDUFS7 (IP) [PMID 16169070]; HIPK3 (Y2H) [PMID 15231748]; FBL (Y2H) [PMID 17145710, 17353931]; DVL1 [PMID 12958364, 17426148]; DVL2 [PMID 12958364]; PDE4D (IP) [PMID 16189514]; TGFBR3 [PMID 12958365]; TCOF1 (IP) [PMID 17353931]; SMARCC2 (IP) [PMID 16169070, 16713569]; SMO [PMID 15618519]; MAP3K5 [PMID 19782076]; MRPL43 (Y2H) [PMID 17145710, 17353931]; MAP2K4 [PMID 19782076]; CYTH2 (IP) [PMID 16189514]; NOLC1 (Y2H) [PMID 17145710, 17353931]; FLNA (IP) [PMID 16611986]; ZRANB2 (IP) [PMID 17620599]; ARRB1 (Y2H) [PMID 17145710, 17353931]; SNAP91 (IP) [PMID 17620599]; STC2 (IP) [PMID 16169070]; HSPA8 (IP) [PMID 17620599]; FZD4 [PMID 12958364]; MDM2 (Y2H) [PMID 11588219]; S100A9 (IP) [PMID 17620599]; KPNA2 (IP) [PMID 17353931]
Interacts with: KPNA3 (Y2H) [PMID 17145710, 17353931]; KPNA4 (Y2H) [PMID 17145710, 17353931]; DCHS1 (IP) [PMID 17353931]; RPL7L1 (Y2H) [PMID 17145710, 17353931]; RAB5C (Y2H) [PMID 17145710, 17353931]; DDX27 (Y2H) [PMID 17145710, 17353931]; MAPK10 [PMID 19782076]; MAPK9 (Y2H) [PMID 19060904]; PPP2CB (IP) [PMID 17620599]; CDC42 (Y2H) [PMID 20936779]; ARF6 (IP) [PMID 16189514]; MRPL44 (Y2H) [PMID 17145710, 17353931]; PKM (IP) [PMID 17620599]; ECI2 (IP) [PMID 17620599]; PES1 (Y2H) [PMID 17145710, 17353931]; AP3B1 (Y2H) [PMID 17145710, 17353931]; MED8 (IP) [PMID 16169070]; BOP1 (Y2H) [PMID 17145710, 17353931]; STK38 (IP) [PMID 17620599]